RHEA:81923: mogroside IIIE + UDP-alpha-D-glucose = mogroside IV + UDP + H(+)

Left side:
- mogroside IIIE: CHEBI:232044; formula C48H82O19, charge 0; SMILES C[C@H](CC[C@@H](O[C@@H]1O[C@H](CO)[C@@H](O)[C@H](O)[C@H]1O[C@@H]1O[C@H](CO)[C@@H](O)[C@H](O)[C@H]1O)C(C)(C)O)[C@H]1CC[C@@]2(C)[C@@H]3CC=C4[C@@H](CC[C@H](O[C@@H]5O[C@H](CO)[C@@H](O)[C@H](O)[C@H]5O)C4(C)C)[C@]3(C)[C@H](O)C[C@]12C
- UDP-alpha-D-glucose [UDP-α-D-glucose(2−)]: CHEBI:58885; formula C15H22N2O17P2, charge -2; SMILES O=c1ccn([C@@H]2O[C@H](COP(=O)([O-])OP(=O)([O-])O[C@H]3O[C@H](CO)[C@@H](O)[C@H](O)[C@H]3O)[C@@H](O)[C@H]2O)c(=O)[nH]1
Right side:
- mogroside IV: CHEBI:230514; formula C54H92O24, charge 0; SMILES C[C@H](CC[C@@H](O[C@@H]1O[C@H](CO)[C@@H](O)[C@H](O)[C@H]1O[C@@H]1O[C@H](CO)[C@@H](O)[C@H](O)[C@H]1O)C(C)(C)O)[C@H]1CC[C@@]2(C)[C@@H]3CC=C4[C@@H](CC[C@H](O[C@@H]5O[C@H](CO[C@@H]6O[C@H](CO)[C@@H](O)[C@H](O)[C@H]6O)[C@@H](O)[C@H](O)[C@H]5O)C4(C)C)[C@]3(C)[C@H](O)C[C@]12C
- UDP [UDP(3−)]: CHEBI:58223; formula C9H11N2O12P2, charge -3; SMILES O=c1ccn([C@@H]2O[C@H](COP(=O)([O-])OP(=O)([O-])[O-])[C@@H](O)[C@H]2O)c(=O)[nH]1
- H(+) [hydron]: CHEBI:15378; formula H, charge 1; SMILES [H+]
Reaction SMILES (left to right): [H][C@@]12CC=C3C(C)(C)[C@@H](O[C@@H]4O[C@H](CO)[C@@H](O)[C@H](O)[C@H]4O)CC[C@@]3([H])[C@]1(C)[C@H](O)C[C@@]1(C)[C@@]2(C)CC[C@]1([H])[C@H](C)CC[C@@H](O[C@@H]1O[C@H](CO)[C@@H](O)[C@H](O)[C@H]1O[C@@H]1O[C@H](CO)[C@@H](O)[C@H](O)[C@H]1O)C(C)(C)O.O=C1C=CN([C@@H]2O[C@H](COP(=O)([O-])OP(=O)([O-])O[C@H]3O[C@H](CO)[C@@H](O)[C@H](O)[C@H]3O)[C@@H](O)[C@H]2O)C(=O)N1>>[H][C@@]12CC=C3C(C)(C)[C@@H](O[C@@H]4O[C@H](CO[C@@H]5O[C@H](CO)[C@@H](O)[C@H](O)[C@H]5O)[C@@H](O)[C@H](O)[C@H]4O)CC[C@@]3([H])[C@]1(C)[C@H](O)C[C@@]1(C)[C@@]2(C)CC[C@]1([H])[C@H](C)CC[C@@H](O[C@@H]1O[C@H](CO)[C@@H](O)[C@H](O)[C@H]1O[C@@H]1O[C@H](CO)[C@@H](O)[C@H](O)[C@H]1O)C(C)(C)O.O=C1C=CN([C@@H]2O[C@H](COP(=O)([O-])OP(=O)([O-])[O-])[C@@H](O)[C@H]2O)C(=O)N1.[H+]
Status: approved, chemically balanced.

Enzymes curated in Swiss-Prot (3 proteins, 1 organisms):
- Siraitia grosvenorii (Monk's fruit) (Momordica grosvenorii): UGT720-269-1, Mogroside I-A1 synthase (P0DO66; physiological direction left-to-right; experimental; PMID:27821754); UGT94-289-3, Mogroside IIIx synthase (P0DO67; physiological direction left-to-right; experimental; PMID:27821754, PMID:37375251); UGT94-289-1, Mogroside IIIx synthase (P0DO71; physiological direction left-to-right; experimental; PMID:27821754)

Literature: PMID:27821754
